Reaction: D-Ribose 5-phosphate + D-Apulose 4-phosphate <-> D-Ribulose 5-phosphate + D-Xylulose 5-phosphate (SABIO-RK)

Actinobacillus succinogenes: apulose-4-phosphate transketolase (EC 2.2.1.13), aptB (A6VKQ3), aptA (A6VKQ4). Source: Functional assignment of multiple catabolic pathways for D-apiose (PMID 29867142).
  - D-Apulose 4-phosphate + D-Ribose 5-phosphate => D-Ribulose 5-phosphate + D-Xylulose 5-phosphate; cofactor Thiamine diphosphate; rate law Michaelis-Menten; recombinant; 25 °C; Km(D-Ribose 5-phosphate) 0.0056 ± 0.0009 M, concentration(unknown compound) 5e-07 M, concentration(D-Apulose 4-phosphate) 0.0025 M, kcat 0.39 ± 0.02 s^-1, kcat/Km(D-Ribose 5-phosphate) 70 M^-1 s^-1